One subsystem of iEcHS_1320, a genome-scale metabolic model of Escherichia coli HS: 8 reactions and 4 genes.

reaction | equation | compartment | EC | gene rule | PMID
Glucosyltransferase I LPS R1 core synthesis | R1 glucosyl inner core oligosaccharide lipid A with laurate + UDPglucose => R1 glucosyl glucosyl inner core oligosaccharide lipid A with laurate + H+ + UDP | cytosol | - | EcHS_A3834 | -
Galactosyltransferase I  LPS R1 core synthesis | R1 glucosyl glucosyl glucosyl inner core oligosaccharide lipid A with laurate + UDPgalactose => R1 galactosyl glucosyl glucosyl glucosyl inner core oligosaccharide lipid A with laurate + H+ + UDP | cytosol | - | rfaJ2 | -
Galactosyltransferase II  LPS R1 core synthesis | R1 galactosyl glucosyl glucosyl glucosyl inner core oligosaccharide lipid A with laurate + UDPgalactose => Core oligosaccharide lipid A with laurate + H+ + UDP | cytosol | - | waaW | -
LPS heptose kinase II  LPS core synthesis | ATP + Heptosyl phospho heptosyl heptosyl kdo2 lipidA with laurate => ADP + H+ + R1 inner core oligosaccharide lipid A E coli with laurate | cytosol | - | rfaY | -
LPS heptose kinase II  LPS core synthesis | ATP + Heptosyl-phospho-heptosyl-heptosyl-kdo2-lipidA => ADP + H+ + R1 inner core oligosaccharide lipid A E coli | cytosol | - | rfaY | -
Glucosyltransferase I LPS R1 core synthesis | R1 glucosyl inner core oligosaccharide lipid A + UDPglucose => R1 glucosyl glucosyl inner core oligosaccharide lipid A + H+ + UDP | cytosol | - | EcHS_A3834 | -
Galactosyltransferase I  LPS R1 core synthesis | R1 glucosyl glucosyl glucosyl inner core oligosaccharide lipid A + UDPgalactose => R1 galactosyl glucosyl glucosyl glucosyl inner core oligosaccharide lipid A + H+ + UDP | cytosol | - | rfaJ2 | -
Galactosyltransferase II  LPS R1 core synthesis | R1 galactosyl glucosyl glucosyl glucosyl inner core oligosaccharide lipid A + UDPgalactose => Core oligosaccharide lipid A + H+ + UDP | cytosol | - | waaW | -

Subsystem: Lipopolysaccharide Biosynthesis,  Recycling